A biosynthetic gene cluster
Organism: Streptococcus salivarius (NCBI taxon 1304)
Biosynthetic class: ribosomal, RiPP (RiPP type Lanthipeptide)
Locus: GQ857551.1
Annotation: completeness unknown, quality questionable.

Genes, in cluster order
- gtfD (ACX68639.1): glucosyltransferase precursor. EC 2.4.1.5
- salivB0667 (ACX68640.1): transposase. predicted role: other
- sivK (ACX68641.1): SivK. predicted role: regulatory; EC 2.7.13.3
- sivR (ACX68642.1): SivR. predicted role: regulatory
- sivA (ACX68643.1): bacteriocine. predicted role: biosynthetic, additional; domains L_biotic_A, leader_d
- sivM (ACX68644.1): SivM. predicted role: biosynthetic; domains DUF4135, LANC_like
- sivT (ACX68645.1): putative ABC transporter. predicted role: transport; domains Peptidase_C39; EC 3.4.22.-
- sivF (ACX68646.1): transport ATP-binding protein. predicted role: transport; EC 3.6.3.-
- sivE (ACX68647.1): putative transporter
- sivG (ACX68648.1): putative transporter
- salivB0678 (ACX68649.1): GtfX

References: PMID 21310787

This cluster makes salivaricin 9 (MIBiG BGC0000547).

Compounds
- salivaricin 9: bioactivity: antibacterial